Pathway: glycerophospholipid metabolism
Organism: Shewanella woodyi (strain ATCC 51908 / MS32)

Class: Membrane lipid metabolism

Member: Glycerol-3-phosphate dehydrogenase [NAD(P)+], gene gpsA (Swoo_4874), UniProt B1KQ10, EC 1.1.1.94
  dihydroxyacetone phosphate + NADH + H(+) => sn-glycerol 3-phosphate + NAD(+) [RHEA:11092]
  dihydroxyacetone phosphate + NADPH + H(+) => sn-glycerol 3-phosphate + NADP(+) [RHEA:11096]
  Location: Cytoplasm
  Function: Catalyzes the reduction of the glycolytic intermediate dihydroxyacetone phosphate (DHAP) to sn-glycerol 3-phosphate (G3P), the key precursor for phospholipid synthesis.
  Evidence for the pathway: by sequence model
